MSHA biogenesis protein MshF
KEGG ortholog K12277
Symbol: mshF

[Functional classification]
- KEGG Orthology (KO) > Brite Hierarchies > Protein families: signaling and cellular processes > Secretion system
- Secretion system > Type II secretion system > MSHA pilus biogenesis protein

[References]
- Hase CC et al. Genetic characterization of mannose-sensitive hemagglutinin (MSHA)-negative mutants of Vibrio cholerae derived by Tn5 mutagenesis. Gene 150:17-25 (1994) PMID:7959047
